Identification of Cisplatin-Regulated Metabolic Pathways in Pluripotent Stem Cells
Identification of Cisplatin-Regulated Metabolic Pathways in Pluripotent Stem Cells. Louise von Stechow, et al. PLoS One. 2013;8(10):e76476. PMC3797786, F3

(A) Schematic representation of metabolomics and transcriptomics data integration leading to identification of common signaling networks related to nucleotide metabolism, SAMe pathways, polyamine pathways and urea cycle, and arginine & proline metabolism. (B) Integrated signaling network of metabolic enzymes and metabolites obtained with Ingenuity pathway analysis. Clusters of significantly enriched canonical pathways and related enzymes and metabolites are highlighted. Upregulated enzymes in green, downregulated enzymes in red. Upregulated metabolites in dark red, downregulated metabolites in blue.

Candidate Homo sapiens genes, from OCR of the figure and alias matching: ASNS, GNE, UMPS, APOBEC1, FECH, ACADL, PGLS, ENTPD5, NME4, PRKCB, PRKCD, CANT1, TK1, CYP27A1, NME3, AK1, ENTPD6, UCK2, RRM2, PFKP, TPMT, NDUFB2, PCMT1, ACACA, GRK5, CBS, SMOX, ADK, SMS, GPD2, PCCA, MCEE, GATM, APRT, ADA, DHFR, PRODH, MT-TA, PYCR2, GAA, PARS2, FARS2, FARSB
Candidate Mus musculus genes, from OCR of the figure and alias matching: Asns, Gne, Umps, Apobec1, Fech, Acadl, Pgls, Entpd5, Nme4, Prkcb, Prkcd, Cant1, Tk1, Cyp27a1, Nme3, Ak1, Entpd6, Uck2, Rrm2, Pfkp, Tpmt, Ndufb2, Pcmt1, Acaca, Grk5, Cbs, Smox, Adk, Sms, Gpd2, Pcca, Mcee, Gatm, Aprt, Ada, Dhfr, mt-Ta, Pycr2, Gaa, Pars2, Fars2, Farsb
